juvenile hormone III biosynthesis II

Source: MetaCyc pathway diagram

Identifier: PWY-6650

Processes:
1. H2O + (2E,6E)-farnesyl diphosphate => diphosphate + (2E,6E)-farnesol
   catalysed by: terpene synthase 1; farnesyl diphosphatase [cytoplasm]
2. (2E,6E)-farnesol + NADP+ => H+ + (2E,6E)-farnesal + NADPH
   catalysed by: NADP+-dependent farnesol dehydrogenase 1; farnesol dehydrogenase
3. NAD+ + H2O + (2E,6E)-farnesal => 2 H+ + (2E,6E)-farnesoate + NADH
   catalysed by: AAEL012162; farnesal dehydrogenase; fatty aldehyde dehydrogenase [peroxisomal membrane]
4. O2 + H+ + (2E,6E)-farnesoate + NADPH => H2O + juvenile hormone III acid + NADP+
5. juvenile hormone III acid + SAM => SAH + juvenile hormone III
   catalysed by: juvenile hormone acid methyltransferase
